AMP biosynthesis via salvage pathway in Lactococcus lactis subsp. lactis (strain IL1403) (Streptococcus lactis)

Class: Purine metabolism

Sub-pathway: AMP from ADP
Step 1 of 1: Adenylate kinase, gene adk (LL2077), UniProt P58117, EC 2.7.4.3
  AMP + ATP = 2 ADP [RHEA:12973]
  Location: Cytoplasm
  Evidence for the pathway: by sequence model

Sub-pathway: AMP from adenine
Step 1 of 1: Adenine phosphoribosyltransferase, gene apt (LL0633), UniProt Q9CHT5, EC 2.4.2.7
  AMP + diphosphate = 5-phospho-alpha-D-ribose 1-diphosphate + adenine [RHEA:16609]
  Location: Cytoplasm
  Evidence for the pathway: by sequence model
